SynGO synapse annotation of Rps23
GO-CAM causal activity model. Organism: Mus musculus.
Rationale: The supplemental table S1 contains proteins identified in the PSD preparation (Synaptic junctional protein preparation). For proteins coming from datasets derived from PSD (detergent-resistant synaptic junctions) preparations without defined selection / enrichment of the pre- or postsynaptic compartment we cannot assign these proteins to excitatory and/or inhibitory nor to the presynapse or / and postsynapse without further information. 13/10/2017 Pim - listed as 40S ribosomal protein S23 in Table S1. Experimental description: Briefly adult mouse brains (2-16 months, 20 animals, 10 g wet weight) were homogenized ... p. 915
Gene products: Rps23

Annotated activities:
1. activity of Rps23 [PMID 16452087]
   occurs in: synapse (part of brain) [PMID 16452087]